Complex: Mitochondrial respiratory chain complex II
Organism: Rattus norvegicus
Complex Portal accession: CPX-564
Also called: Succinate dehydrogenase complex; succinate dehydrogenase (ubiquinone); respiratory chain complex II; complex II; succinate:ubiquinone oxidoreductase; CII; SQR; fumarate reductase complex; menaquinol: fumarate oxidoreductase; succinic dehydrogenase
Assembly: Heterotetramer

Key role in aerobic respiration, in which mitochondrial enzymes accept electrons from electron carriers reduced in glycolysis and the tricarboxylic acid cycle. Catalyzes the oxidation of succinate to fumarate as part of tricarboxylic acid cycle and and transfers the electrons to coenzyme Q of the respiratory chain to form ubiquinol. Under most conditions the electrons are used to reduce oxygen, allowing ATP synthesis. Sdh1 and Sdh2 form the catalytic dimer that is anchored to the matrix surface of the mitochondrial inner membrane by Sdh3 and Sdh4, integral membrane proteins of the membrane dimer. Electrons flow from succinate to the FAD, and sequentially through the [2Fe:2S], the [4Fe:4S], and the [3Fe:4S] clusters. From there, electrons enter the membrane dimer which contains a b-type heme and the active site for ubiquinone reduction.

Gene Ontology: mitochondrial inner membrane (GO:0005743); respiratory chain complex II (succinate dehydrogenase) (GO:0045273); tricarboxylic acid cycle (GO:0006099); succinate dehydrogenase (ubiquinone) activity (GO:0008177); mitochondrial ATP synthesis coupled proton transport (GO:0042776); mitochondrial electron transport, succinate to ubiquinone (GO:0006121)

Components:
FAD (CHEBI:16238), 1 copy
tri-mu-sulfido-mu3-sulfido-triiron (CHEBI:21137), 1 copy
heme b (CHEBI:26355), 1 copy
Fe2S2 iron-sulfur cluster (CHEBI:49601), 1 copy
tetra-mu3-sulfido-tetrairon (CHEBI:49883), 1 copy
Sdhb (Succinate dehydrogenase [ubiquinone] iron-sulfur subunit, mitochondrial, UniProt P21913), 1 copy
Sdhc (UniProt Q641Z9), 1 copy
Sdhd (Succinate dehydrogenase [ubiquinone] cytochrome b small subunit, mitochondrial, UniProt Q6PCT8), 1 copy
Sdha (Succinate dehydrogenase [ubiquinone] flavoprotein subunit, mitochondrial, UniProt Q920L2), 1 copy

EC: 1.3.5.1
Rhea reactions: RHEA:40523
Evidence: biological system reconstruction evidence based on inference from background scientific knowledge used in manual assertion (ECO:0005547)
References: PMID 11803021, PMID 30030361